Wdr62 (MGI:MGI:1923696)
Organism: Mus musculus
Type: Gene Ontology causal activity model

Annotated activities:
- Wdr62 acts causally upstream of or within mitotic spindle organization [GO_REF:0000008]
- Wdr62 acts causally upstream of or within neuronal stem cell population maintenance [GO_REF:0000008]